Silver Compounds (part 1 of 2)
Homo sapiens, Comparative Toxicogenomics Database, MeSH D018030

Silver Compounds results in increased expression of mRNA:
- ABCC1, ACVR2A, AEBP1, AFAP1L1, AGTR1, AHRR, ALOX5, ANKH, APOD, ASNS, ASS1, AXIN2, BACE1, BAMBI, BCL2, BST2, CBR1, CD83, CDH12, CDON, CLU, COL11A1, COL16A1, COL18A1, COL1A1, COL1A2, COL21A1, COL6A2, CRABP2, CREB5, CXCL6, DCN, DKK3, DNAJA4, DNM1, DNMT3A, ECE1, ENG, EPHX1, F2R, FADD, FGFR4, FTL, FZD3, FZD6, GBP2, GDF15, GHR, GSTM1, GSTM2, GSTM3, HDAC4, HERC5, HLA-DMA, IFI27, IFI6, IGFBP4, IL7, ITGB2, JAM2, KDR, LRP1, LTB4R, MMP11, MMP19, MMP2, MRAS, MRC2, MYL9, NES, NOTCH3, NQO1, NR0B1, NRP2, OAS2, OLFML3, P2RX7, PCOLCE, PDGFB, PGF, PLCD4, PLCE1, PLCL2, PRDM1, PTN, PXDN, PYGO1, RALGDS, S1PR1, SALL4, SERPINE2, SLC2A12, SLC2A3, SMO, SPARC, TBXA2R, TFPI2, TGFB1, TIMP4, TNFRSF11A, TNFRSF1B, TNFRSF21, UNC5B, VCAN, VDR, WNT5B, XAF1, ZEB2 (PMID 29703973)
- BAG3, BCL2A1, BCL2L2, BIRC2, BIRC3, BABAM2, CASP7, CCL2, CD40, CSF1, CSF2, CSF3, CXCL8, FASLG, FOS, HMOX1, ICAM1, IKBKE, IL1A, IL1B, IRAK2, LTB, MCL1, MMP7, MMP9, NFKB1, NFKB2, NFKBIA, NLRP12, RELB, RIPK2, TICAM1, TLR1, TLR7, TNF, TNFAIP3, TNFRSF10A, TNFRSF10B, TNFRSF1A, TNFRSF8, TNFRSF9, TNFSF4, TNFSF9, TRADD, TRAF5 (PMID 30096344)
- AKR1B10, CALCA, GAL, HSPA6, MMP10, MT1B, MT1E, MT1F, MT1G, MT1H, MT1JP, MT1M, MT1X, MT2A, TNC (PMID 32447489)
- DDIT3, HSPA5, XBP1 (PMID 29306025)

Silver Compounds results in decreased expression of mRNA:
- ABCD2, AOX1, ATF2, ATP5F1B, AZI2, CAT, CAV1, CCND2, CD9, CDH1, CDH3, CDKN1B, CHI3L1, COL17A1, CREB1, DKK1, DMD, DNAJC15, EDA, EGFR, ESRP1, EZH2, FGA, FGFR2, FGFR3, FGG, FKBP5, GRHL2, HADHA, HAS2, HIF1A, HPSE, ID2, IL18, IL1A, IL1B, IL6ST, JAG2, KRT18, KRT19, LAMC2, LOX, LPL, MAL2, MAOA, MAP2, MAP3K1, MAP3K5, MAP4K4, MAPK14, MPZL2, MYD88, NCOA3, NLK, PDGFC, PEG10, PIK3C3, PIK3R3, PLSCR1, PPARGC1A, PPP2R1B, PPP2R5D, RAB25, SEMA5A, SERPINB3, SERPINB4, SFRP1, SLC39A8, SLC4A7, SOX4, SOX6, ST14, TGFBR1, THBD, THBS1, THRB, TIMP3, TP63 (PMID 29703973)
- BCL2, BCL2L1, MT3, OSGIN2 (PMID 29698629)
- OGG1 (PMID 21925250)

Silver Compounds results in decreased expression of protein:
- BCL2, GCLC, GSS (PMID 21182908)
- PIK3CG, RPS6KB1 (PMID 36073799)
- CDH1 (PMID 29703973)
- CTSB (PMID 32367270)
- MKI67 (PMID 35385781)
- OGG1 (PMID 21925250)

Silver Compounds results in increased expression of protein:
- ATF4, CASP12, CYCS, DDIT3, HSPA5 (PMID 29306025)
- BAX (PMID 21182908)
- CDH2 (PMID 29703973)
- TP53 (PMID 36073799)

Silver Compounds results in increased expression of protein modified form:
- CASP3, CASP9, EIF2AK3, EIF2S1, ERN1 (PMID 29306025)
- H2AX (PMID 29462690)

Silver Compounds affects the expression of mRNA:
- CAT, MKI67, SOD2, TP53 (PMID 35385781)
- F2R, TLR3 (PMID 30096344)

Silver Compounds results in increased activity of protein:
- CASP3, CASP9 (PMID 21182908)
- CAT (PMID 36073799)
- HSF1 (PMID 34170685)

Silver Compounds results in decreased activity of protein:
- MAPK1, MAPK3 (PMID 21925250)
- CAT (PMID 35385781)

Silver Compounds affects the localization of protein:
- CYCS (PMID 21182908)

Silver Compounds results in decreased methylation of promoter:
- LINC02200 (PMID 29703973)

Silver Compounds results in decreased phosphorylation of protein:
- MTOR (PMID 36073799)

Silver Compounds results in decreased methylation of 5' UTR:
- PROM1 (PMID 29703973)

Silver Compounds results in increased expression of protein alternative form:
- XBP1 (PMID 29306025)

Interactions in context:
- [ERCC4 gene mutant form results in increased susceptibility to Silver Compounds] which results in increased expression of APAF1 mRNA (PMID 29462690)
- 4-phenylbutyric acid inhibits the reaction [Silver Compounds results in increased expression of BAX protein] (PMID 29306025)
- [Silver Compounds co-treated with TNF protein] results in increased expression of BCL10 mRNA (PMID 30096344)
- 4-phenylbutyric acid inhibits the reaction [Silver Compounds results in decreased expression of BCL2 protein] (PMID 29306025)
- [Silver Compounds co-treated with TNF protein] results in increased expression of BCL2A1 mRNA (PMID 30096344)
- [Silver Compounds co-treated with TNF protein] results in increased expression of BCL3 mRNA (PMID 30096344)
- [Silver Compounds co-treated with TNF protein] results in increased expression of BIRC3 mRNA (PMID 30096344)
- [Silver Compounds co-treated with TNF protein] results in increased expression of CASP10 mRNA (PMID 30096344)
- 4-phenylbutyric acid inhibits the reaction [Silver Compounds results in increased expression of CASP3 protein modified form] (PMID 29306025)
- [[[EGF protein binds to 1,2-dioleoyl-3-phosphoethanolamine-n-(poly(ethyleneglycol))-hydroxy succinamide] co-treated with [1,2-distearoyllecithin co-treated with Cholesterol co-treated with 1,2-distearoyl-sn-glycero-3-phosphoethanolamine-N-methoxy-poly(ethylene glycol 2000)]] co-treated with Silver Compounds] results in increased activity of CASP3 protein (PMID 35385781)
- [[EGF protein binds to 1,2-dioleoyl-3-phosphoethanolamine-n-(poly(ethyleneglycol))-hydroxy succinamide] co-treated with [1,2-distearoyllecithin co-treated with Cholesterol co-treated with 1,2-distearoyl-sn-glycero-3-phosphoethanolamine-N-methoxy-poly(ethylene glycol 2000)]] inhibits the reaction [Silver Compounds results in increased activity of CASP3 protein] (PMID 35385781)
- [[EGF protein binds to 1,2-dioleoyl-3-phosphoethanolamine-n-(poly(ethyleneglycol))-hydroxy succinamide] co-treated with [1,2-distearoyllecithin co-treated with Cholesterol co-treated with 1,2-distearoyl-sn-glycero-3-phosphoethanolamine-N-methoxy-poly(ethylene glycol 2000)]] promotes the reaction [Silver Compounds results in increased activity of CASP3 protein] (PMID 35385781)
- [Silver Compounds co-treated with TNF protein] results in increased expression of CASP4 mRNA (PMID 30096344)
- [Silver Compounds co-treated with TNF protein] results in increased expression of CASP8 mRNA (PMID 30096344)
- [Silver Compounds co-treated with TNF protein] results in decreased expression of CASP8AP2 mRNA (PMID 30096344)
- 4-phenylbutyric acid inhibits the reaction [Silver Compounds results in increased expression of CASP9 protein modified form] (PMID 29306025)
- [[EGF protein binds to 1,2-dioleoyl-3-phosphoethanolamine-n-(poly(ethyleneglycol))-hydroxy succinamide] co-treated with [1,2-distearoyllecithin co-treated with Cholesterol co-treated with 1,2-distearoyl-sn-glycero-3-phosphoethanolamine-N-methoxy-poly(ethylene glycol 2000)]] affects the reaction [Silver Compounds results in increased activity of CASP9 protein] (PMID 35385781)
- [[[EGF protein binds to 1,2-dioleoyl-3-phosphoethanolamine-n-(poly(ethyleneglycol))-hydroxy succinamide] co-treated with [1,2-distearoyllecithin co-treated with Cholesterol co-treated with 1,2-distearoyl-sn-glycero-3-phosphoethanolamine-N-methoxy-poly(ethylene glycol 2000)]] co-treated with Silver Compounds] results in increased activity of CASP9 protein (PMID 35385781)
- [[EGF protein binds to 1,2-dioleoyl-3-phosphoethanolamine-n-(poly(ethyleneglycol))-hydroxy succinamide] co-treated with [1,2-distearoyllecithin co-treated with Cholesterol co-treated with 1,2-distearoyl-sn-glycero-3-phosphoethanolamine-N-methoxy-poly(ethylene glycol 2000)]] promotes the reaction [Silver Compounds results in increased activity of CASP9 protein] (PMID 35385781)
- [[EGF protein binds to 1,2-dioleoyl-3-phosphoethanolamine-n-(poly(ethyleneglycol))-hydroxy succinamide] co-treated with [1,2-distearoyllecithin co-treated with Cholesterol co-treated with 1,2-distearoyl-sn-glycero-3-phosphoethanolamine-N-methoxy-poly(ethylene glycol 2000)]] affects the reaction [Silver Compounds affects the expression of CAT mRNA] (PMID 35385781)
- [[EGF protein binds to 1,2-dioleoyl-3-phosphoethanolamine-n-(poly(ethyleneglycol))-hydroxy succinamide] co-treated with [1,2-distearoyllecithin co-treated with Cholesterol co-treated with 1,2-distearoyl-sn-glycero-3-phosphoethanolamine-N-methoxy-poly(ethylene glycol 2000)]] affects the reaction [Silver Compounds results in decreased activity of CAT protein] (PMID 35385781)
- [[[EGF protein binds to 1,2-dioleoyl-3-phosphoethanolamine-n-(poly(ethyleneglycol))-hydroxy succinamide] co-treated with [1,2-distearoyllecithin co-treated with Cholesterol co-treated with 1,2-distearoyl-sn-glycero-3-phosphoethanolamine-N-methoxy-poly(ethylene glycol 2000)]] co-treated with Silver Compounds] results in decreased activity of CAT protein (PMID 35385781)
- [[[EGF protein binds to 1,2-dioleoyl-3-phosphoethanolamine-n-(poly(ethyleneglycol))-hydroxy succinamide] co-treated with [1,2-distearoyllecithin co-treated with Cholesterol co-treated with 1,2-distearoyl-sn-glycero-3-phosphoethanolamine-N-methoxy-poly(ethylene glycol 2000)]] co-treated with Silver Compounds] results in decreased expression of CAT mRNA (PMID 35385781)
- [EGF protein co-treated with [[EGF protein binds to 1,2-dioleoyl-3-phosphoethanolamine-n-(poly(ethyleneglycol))-hydroxy succinamide] co-treated with [1,2-distearoyllecithin co-treated with Cholesterol co-treated with 1,2-distearoyl-sn-glycero-3-phosphoethanolamine-N-methoxy-poly(ethylene glycol 2000)]]] inhibits the reaction [[EGF protein co-treated with Silver Compounds] results in increased activity of CAT protein] (PMID 35385781)
- [EGF protein co-treated with Silver Compounds] results in increased activity of CAT protein (PMID 35385781)
- [Silver Compounds binds to [Nitrogen binds to titanium dioxide]] which results in increased secretion of CCL2 protein (PMID 30711708)
- [Silver Compounds co-treated with TNF protein] results in increased expression of CCL2 mRNA (PMID 30096344)
- [Silver Compounds binds to [Nitrogen binds to titanium dioxide]] which results in increased secretion of CCL5 protein (PMID 30711708)
- [ERCC4 gene mutant form results in increased susceptibility to Silver Compounds] which results in increased expression of CDKN1A mRNA (PMID 29462690)
- [Silver Compounds co-treated with TNF protein] results in increased expression of CFLAR mRNA (PMID 30096344)
- [Silver Compounds co-treated with TNF protein] results in decreased expression of CHEK2 mRNA (PMID 30096344)
- [Silver Compounds binds to [Nitrogen binds to titanium dioxide]] which results in increased secretion of CSF2 protein (PMID 30711708)
- [Silver Compounds co-treated with TNF protein] results in increased expression of CSF2 mRNA (PMID 30096344)
- [Silver Compounds binds to [Nitrogen binds to titanium dioxide]] which results in increased secretion of CSF3 protein (PMID 30711708)
- [Silver Compounds co-treated with TNF protein] results in increased expression of CSF3 mRNA (PMID 30096344)
- [Silver Compounds binds to [Nitrogen binds to titanium dioxide]] which results in increased secretion of CXCL1 protein (PMID 30711708)
- [Silver Compounds binds to [Nitrogen binds to titanium dioxide]] which results in increased secretion of CXCL8 protein (PMID 30711708)
- [Silver Compounds co-treated with TNF protein] results in increased expression of and results in increased secretion of CXCL8 protein (PMID 30096344)
- 4-phenylbutyric acid inhibits the reaction [Silver Compounds results in increased expression of CYCS protein] (PMID 29306025)
- [Silver Compounds co-treated with TNF protein] results in increased expression of DAPK1 mRNA (PMID 30096344)
- EGF protein affects the susceptibility to [[[EGF protein binds to 1,2-dioleoyl-3-phosphoethanolamine-n-(poly(ethyleneglycol))-hydroxy succinamide] co-treated with [1,2-distearoyllecithin co-treated with Cholesterol co-treated with 1,2-distearoyl-sn-glycero-3-phosphoethanolamine-N-methoxy-poly(ethylene glycol 2000)]] co-treated with Silver Compounds] (PMID 35385781)
- [[EGF protein binds to 1,2-dioleoyl-3-phosphoethanolamine-n-(poly(ethyleneglycol))-hydroxy succinamide] co-treated with [1,2-distearoyllecithin co-treated with Cholesterol co-treated with 1,2-distearoyl-sn-glycero-3-phosphoethanolamine-N-methoxy-poly(ethylene glycol 2000)]] affects the reaction [Silver Compounds affects the abundance of Reactive Oxygen Species] (PMID 35385781)
- [[EGF protein binds to 1,2-dioleoyl-3-phosphoethanolamine-n-(poly(ethyleneglycol))-hydroxy succinamide] co-treated with [1,2-distearoyllecithin co-treated with Cholesterol co-treated with 1,2-distearoyl-sn-glycero-3-phosphoethanolamine-N-methoxy-poly(ethylene glycol 2000)]] affects the reaction [Silver Compounds affects the expression of MKI67 mRNA] (PMID 35385781)
- [[EGF protein binds to 1,2-dioleoyl-3-phosphoethanolamine-n-(poly(ethyleneglycol))-hydroxy succinamide] co-treated with [1,2-distearoyllecithin co-treated with Cholesterol co-treated with 1,2-distearoyl-sn-glycero-3-phosphoethanolamine-N-methoxy-poly(ethylene glycol 2000)]] affects the reaction [Silver Compounds affects the expression of SOD2 mRNA] (PMID 35385781)
- [[EGF protein binds to 1,2-dioleoyl-3-phosphoethanolamine-n-(poly(ethyleneglycol))-hydroxy succinamide] co-treated with [1,2-distearoyllecithin co-treated with Cholesterol co-treated with 1,2-distearoyl-sn-glycero-3-phosphoethanolamine-N-methoxy-poly(ethylene glycol 2000)]] affects the reaction [Silver Compounds affects the expression of TP53 mRNA] (PMID 35385781)
- [[EGF protein binds to 1,2-dioleoyl-3-phosphoethanolamine-n-(poly(ethyleneglycol))-hydroxy succinamide] co-treated with [1,2-distearoyllecithin co-treated with Cholesterol co-treated with 1,2-distearoyl-sn-glycero-3-phosphoethanolamine-N-methoxy-poly(ethylene glycol 2000)]] affects the reaction [Silver Compounds results in decreased expression of MKI67 protein] (PMID 35385781)
- [[[EGF protein binds to 1,2-dioleoyl-3-phosphoethanolamine-n-(poly(ethyleneglycol))-hydroxy succinamide] co-treated with [1,2-distearoyllecithin co-treated with Cholesterol co-treated with 1,2-distearoyl-sn-glycero-3-phosphoethanolamine-N-methoxy-poly(ethylene glycol 2000)]] co-treated with Silver Compounds] affects the abundance of Reactive Oxygen Species (PMID 35385781)
- [[[EGF protein binds to 1,2-dioleoyl-3-phosphoethanolamine-n-(poly(ethyleneglycol))-hydroxy succinamide] co-treated with [1,2-distearoyllecithin co-treated with Cholesterol co-treated with 1,2-distearoyl-sn-glycero-3-phosphoethanolamine-N-methoxy-poly(ethylene glycol 2000)]] co-treated with Silver Compounds] affects the expression of SOD2 mRNA (PMID 35385781)
- [[[EGF protein binds to 1,2-dioleoyl-3-phosphoethanolamine-n-(poly(ethyleneglycol))-hydroxy succinamide] co-treated with [1,2-distearoyllecithin co-treated with Cholesterol co-treated with 1,2-distearoyl-sn-glycero-3-phosphoethanolamine-N-methoxy-poly(ethylene glycol 2000)]] co-treated with Silver Compounds] results in decreased expression of MKI67 protein (PMID 35385781)
- [[[EGF protein binds to 1,2-dioleoyl-3-phosphoethanolamine-n-(poly(ethyleneglycol))-hydroxy succinamide] co-treated with [1,2-distearoyllecithin co-treated with Cholesterol co-treated with 1,2-distearoyl-sn-glycero-3-phosphoethanolamine-N-methoxy-poly(ethylene glycol 2000)]] co-treated with Silver Compounds] results in decreased expression of TP53 mRNA (PMID 35385781)
- [[[EGF protein binds to 1,2-dioleoyl-3-phosphoethanolamine-n-(poly(ethyleneglycol))-hydroxy succinamide] co-treated with [1,2-distearoyllecithin co-treated with Cholesterol co-treated with 1,2-distearoyl-sn-glycero-3-phosphoethanolamine-N-methoxy-poly(ethylene glycol 2000)]] co-treated with Silver Compounds] results in increased expression of MKI67 mRNA (PMID 35385781)
- [[EGF protein binds to 1,2-dioleoyl-3-phosphoethanolamine-n-(poly(ethyleneglycol))-hydroxy succinamide] co-treated with [1,2-distearoyllecithin co-treated with Cholesterol co-treated with 1,2-distearoyl-sn-glycero-3-phosphoethanolamine-N-methoxy-poly(ethylene glycol 2000)]] results in increased susceptibility to Silver Compounds (PMID 35385781)
- [EGF protein co-treated with [[EGF protein binds to 1,2-dioleoyl-3-phosphoethanolamine-n-(poly(ethyleneglycol))-hydroxy succinamide] co-treated with [1,2-distearoyllecithin co-treated with Cholesterol co-treated with 1,2-distearoyl-sn-glycero-3-phosphoethanolamine-N-methoxy-poly(ethylene glycol 2000)]]] inhibits the reaction [[EGF protein co-treated with Silver Compounds] results in decreased expression of MKI67 protein] (PMID 35385781)
- [EGF protein co-treated with Silver Compounds] results in decreased expression of MKI67 protein (PMID 35385781)
- EGF protein inhibits the reaction [[[[EGF protein binds to 1,2-dioleoyl-3-phosphoethanolamine-n-(poly(ethyleneglycol))-hydroxy succinamide] co-treated with [1,2-distearoyllecithin co-treated with Cholesterol co-treated with 1,2-distearoyl-sn-glycero-3-phosphoethanolamine-N-methoxy-poly(ethylene glycol 2000)]] co-treated with Silver Compounds] affects the abundance of Reactive Oxygen Species] (PMID 35385781)
- ERCC4 gene mutant form promotes the reaction [Silver Compounds results in increased expression of H2AX protein modified form] (PMID 29462690)
- ERCC4 gene mutant form results in increased susceptibility to Silver Compounds (PMID 29462690)
- [ERCC4 gene mutant form results in increased susceptibility to Silver Compounds] which results in increased expression of MDM2 mRNA (PMID 29462690)
- [ERCC4 gene mutant form results in increased susceptibility to Silver Compounds] which results in increased expression of RRM2B protein (PMID 29462690)
- [ERCC4 gene mutant form results in increased susceptibility to Silver Compounds] which results in increased expression of TP53 protein (PMID 29462690)
- [ERCC4 gene mutant form results in increased susceptibility to Silver Compounds] which results in increased expression of TP53 protein modified form (PMID 29462690)
- [Silver Compounds co-treated with TNF protein] affects the expression of F2R mRNA (PMID 30096344)
- [Silver Compounds co-treated with TNF protein] results in increased expression of HTR2B mRNA (PMID 30096344)
- [Silver Compounds co-treated with TNF protein] results in decreased expression of IKBKG mRNA (PMID 30096344)
- [Silver Compounds co-treated with TNF protein] results in increased expression of IL10 mRNA (PMID 30096344)
- [Silver Compounds co-treated with TNF protein] results in increased expression of IL1A mRNA (PMID 30096344)
- [Silver Compounds co-treated with TNF protein] results in increased expression of IL1B mRNA (PMID 30096344)
- [Silver Compounds co-treated with TNF protein] results in decreased expression of IL1R1 mRNA (PMID 30096344)
- [Silver Compounds binds to [Nitrogen binds to titanium dioxide]] which results in increased secretion of IL6 protein (PMID 30711708)
- [Silver Compounds co-treated with TNF protein] results in increased expression of JUN mRNA (PMID 30096344)
- [Silver Compounds binds to [Nitrogen binds to titanium dioxide]] which results in increased phosphorylation of MAPK1 protein (PMID 30711708)
- [Silver Compounds binds to [Nitrogen binds to titanium dioxide]] which results in increased phosphorylation of MAPK3 protein (PMID 30711708)
- [Silver Compounds binds to [Nitrogen binds to titanium dioxide]] which results in increased secretion of MIF protein (PMID 30711708)
- [Silver Compounds co-treated with TNF protein] results in increased expression of MMP7 mRNA (PMID 30096344)
- Silver Compounds affects the localization of and results in decreased activity of NFE2L2 protein (PMID 21925250)
- Silver Compounds results in increased expression of and affects the localization of PTEN protein (PMID 29306025)
- [Silver Compounds co-treated with TNF protein] results in increased expression of RELB mRNA (PMID 30096344)
- [Silver Compounds binds to [Nitrogen binds to titanium dioxide]] which results in increased secretion of SERPINE1 protein (PMID 30711708)
- [Silver Compounds co-treated with TNF protein] results in increased expression of STAT1 mRNA (PMID 30096344)
- [Silver Compounds co-treated with TNF protein] results in increased expression of TANK mRNA (PMID 30096344)
- [Silver Compounds co-treated with TNF protein] results in increased expression of TLR3 mRNA (PMID 30096344)
- [Silver Compounds co-treated with TNF protein] results in increased expression of TLR9 mRNA (PMID 30096344)
- [Silver Compounds co-treated with TNF protein] results in decreased expression of TNFSF10 mRNA (PMID 30096344)
- [Silver Compounds co-treated with TNF protein] results in increased expression of TNFRSF11B mRNA (PMID 30096344)
- [Silver Compounds co-treated with TNF protein] results in increased expression of TNFRSF1A mRNA (PMID 30096344)
- [Silver Compounds co-treated with TNF protein] results in increased expression of TNFRSF9 mRNA (PMID 30096344)
- [Silver Compounds co-treated with TNF protein] results in increased expression of TNFSF15 mRNA (PMID 30096344)
- [Silver Compounds co-treated with TNF protein] results in increased expression of TNFSF4 mRNA (PMID 30096344)
- [Silver Compounds co-treated with TNF protein] results in increased expression of TNFSF8 mRNA (PMID 30096344)
- [Silver Compounds co-treated with TNF protein] results in increased expression of TP63 mRNA (PMID 30096344)
- [Silver Compounds co-treated with TNF protein] results in increased expression of TRAF3 mRNA (PMID 30096344)
- [Silver Compounds co-treated with TNF protein] results in increased expression of XIAP mRNA (PMID 30096344)

Effects on cell and tissue processes:
- [Silver Compounds binds to [Nitrogen binds to titanium dioxide]] which results in decreased actin cytoskeleton organization, in Keratinocytes, Cell Line (PMID 30711708)
- [Silver Compounds binds to [Nitrogen binds to titanium dioxide]] which results in decreased actin cytoskeleton organization, in A549 Cells (PMID 30711708)
- [Silver Compounds binds to titanium dioxide] which results in decreased actin cytoskeleton organization, in Keratinocytes, Cell Line (PMID 30711708)
- [Silver Compounds binds to titanium dioxide] which results in decreased actin cytoskeleton organization, in A549 Cells (PMID 30711708)
- Silver Compounds results in decreased activation of protein kinase B activity, in A549 Cells (PMID 36073799)
- Silver Compounds results in decreased cellular calcium ion homeostasis, in Neural Stem Cells, Cell Line, Tumor (PMID 29306025)
- Silver Compounds results in increased cellular response to silver ion, in A549 Cells (PMID 32367270)
- [Silver Compounds results in increased cellular response to silver ion] which results in increased positive regulation of cytolysis, in A549 Cells (PMID 32367270)
